(Panel A) Effective cancer therapy may require combination treatments
EMT, cancer stem cells and drug resistance: an emerging axis of evil in the war on cancer. Anurag Singh, et al. Oncogene. ;29(34):4741-4751. PMC3176718, F4

(Panel A) Effective cancer therapy may require combination treatments. A putative “Drug X” may selectively kill bulk tumor cells that are well-differentiated. This could be combined with “Drug Y” to kill cells with a CSC phenotype. Cancer cells treated with Drug X may undergo EMT to acquire CSC-like properties, in which case co-administration of Drug Y would kill both pre-existing CSCs and those that emerge via treatment with Drug X. (Panel B) A novel strategy to eliminate CSCs could be to induce their differentiation, which could lead to intrinsic apoptotic cell death or could sensitize the resulting differentiated cells to existing therapies. This differentiation switch could be facilitated with compounds such as salinomycin, HDAC inhibitors or TGF-β pathway inhibitors. Finally, differentiation could also be promoted by administration of therapeutic microRNAs, such as mir-200 family members.

Text mining of the figure suggests these Homo sapiens genes: CD24, CD44, HDAC9, HDAC1, HDAC2, HDAC3, HDAC8, HDAC4, HDAC5, HDAC7, HDAC6, HDAC10, SIRT1, SIRT2, SIRT3, SIRT4, SIRT5, SIRT6, SIRT7, HDAC11, ITK, SLC22A3, TGFB1, TGFB2, TGFB3
